Methylthiouracil
Rattus norvegicus, Comparative Toxicogenomics Database, MeSH D008779

Interactions in context:
- [Cholesterol co-treated with Methylthiouracil] results in increased expression of AGTR2 mRNA (PMID 21269478)
- [Cholesterol co-treated with Methylthiouracil] results in increased expression of AGTR2 protein (PMID 21269478)
- Rosiglitazone promotes the reaction [[Cholesterol co-treated with Methylthiouracil] results in increased expression of AGTR2 mRNA] (PMID 21269478)
- Rosiglitazone promotes the reaction [[Cholesterol co-treated with Methylthiouracil] results in increased expression of AGTR2 protein] (PMID 21269478)
